Complex: High-throughput cluster 234
Organism: Saccharomyces cerevisiae S288C
Source: YHTP2008, clusters from affinity purification and mass spectrometry

Subunits:
1. SAS5
2. WTM2